Retinaldehyde-binding-proteins (cpd28094) in ModelSEED biochemistry

Synonyms: RALBP; a retinal-binding protein; a retinaldehyde-binding protein

MetaCyc Retinaldehyde-binding-proteins

Formed in:
- 11C-Retinal-RALBPs <=> 11-cis-Retinal + Retinaldehyde-binding-proteins (rxn22999)
Consumed in:
- 11-cis-Retinol + Retinaldehyde-binding-proteins <=> 11C-Retinol-RALBPs (rxn22998)